Recruitment of repair and signaling proteins to double-strand breaks

Organism: Gallus gallus
Source: Reactome R-GGA-351444; GO: double-strand break repair via homologous recombination (GO:0000724)

Parent pathway: Homologous recombination repair of replication-independent double-strand breaks

Gamma-H2AX, formed by activated ATM kinase iasan early response to a double-strand DNA break, serves as a focus for the recruitment of additional proteins required for the repair process.

Steps, following the curated links (steps without a link are placed after those that make their inputs):

Step 1. Association of MRE11 with RAD50
MRE11 and RAD50 are homologs of proteins first identified in yeast by their effects on meiotic recombination (MRE11) and radiation sensitivity (RAD50). MRE11 and RAD50 form the catalytic core of the MRN complex; exonucleolytic and endonucleolytic activities are vested in MRE11; and DNA binding and ATPase activities are in RAD50. The MRE11-RAD50 complex is formed in the cytosol. Only upon subsequent interaction with NBS1 (forming the MRN complex), is the final complex recruited to the nucleus and to sites of DNA damage.
Reaction: RAD50 + MRE11A → MRE11-RAD50 complex
Compartment: nucleoplasm
Where:
  MRE11-RAD50 complex = complex of RAD50, MRE11A
PMID: 11062235, 15937485, 15162012
Leads to: step 2

Step 2. Association of MRE11 and NBS1 leads to nuclear localization of MRN complex
MRE11-RAD50-NBS1 (MRN) is a ubiquitous and conserved nuclease complex involved in DNA break repair, cell cycle checkpoint control, meiotic recombination and telomere maintenance. MRE11 and RAD50 are homologs of proteins first identified in yeast by their effects on meiotic recombination (MRE11) and radiation sensitivity (RAD50). NBS1 (also known as nibrin) is mutated in the human genetic disease Nijmegen breakage syndrome. MRE11 and RAD50 form the catalytic core of the MRN complex; exonucleolytic and endonucleolytic activities are vested in MRE11; and DNA binding and ATPase activities are in RAD50. Chicken NBS1 is the regulatory subunit that interacts with MRE11 via its BRCA1 C terminus domain (aa 665-693) to govern nuclear localization and to generate a MRN-complex with a nuclease activity. The N-terminus region of NBS1, known as the forkhead-associated (FHA) domain, regulates nuclear foci formation of the multiprotein complex in response to DNA damage. NBS1 also responds to and regulates the ATM kinase, which is missing in the human genetic disease ataxia telangiectasia and is critical for cell cycle checkpoint signaling. Ectopic expression of NBS1, the regulatory subunit of MRN, accelerates gene conversion in the chicken B cell line DT40 suggesting that MRN promotes DNA cleavage and/or mutagenic repair of lesions initiated by activation induced deaminase, acting in the shared pathway of immunoglobulin gene diversification.
Reaction: NBS, Nijmegen breakage syndrome protein 1 homolog (NBN) + MRE11-RAD50 complex → MRE11-RAD50-NBS1 complex
Compartment: nucleoplasm
Where:
  MRE11-RAD50-NBS1 complex = complex of NBS, Nijmegen breakage syndrome protein 1 homolog (NBN), MRE11-RAD50 complex
PMID: 11062235, 15937485, 15162012
Follows, from another pathway: Generation of a DNA double strand break (in Chk1-controlled and DNA-damage induced centrosome duplication)
Leads on, in another pathway, to: Phosphorylation of Chk1 by ATR (in Chk1-controlled and DNA-damage induced centrosome duplication)

Step 3. Association of gamma-H2AX with MCPH1
Microcephalin (MCPH1/BRIT1) forms ionizing radiation-induced nuclear foci (IRIF) and is required for DNA damage-responsive S and G(2)-M-phase checkpoints. The chicken MCPH1 C-terminal BRCT domains interacts with gamma-H2AX and plays an important role in the vertebrate DNA damage response.
Reaction: Microcephalin (MCPH1) + phosphorylated H2AX (ser139) → gamma-H2AX-MCPH1 complex
Compartment: nucleoplasm
Where:
  gamma-H2AX-MCPH1 complex = complex of Microcephalin (MCPH1), phosphorylated H2AX (ser139)
PMID: 17599047
Follows, from another pathway: Phosphorylation of H2AX at S139 by ATM at the site of DSB (in ATM mediated phosphorylation of repair proteins)

Step 4. Association of gamma H2AX and NBS1
Gamma-H2AX formation by activated ATM kinase is one of the few earliest responses to a double-strand DNA break. Nibrin (NBS1) becomes phosphorylated upon ATM activation. However, the presence of the MRN (MRE11-RAD50-NBS1) complex at the DNA damage site is required for proper recruitment and activation of ATM. Thus, transport of the MRN-complex to the nuclear double strand breaks occurs independent of ATM. At the damage site, the activated ATM further phosphorylates H2AX and NBS1. Phosphorylated H2AX then recruits additional MRN complex using contacts to NBS1, which amplifies the activation of ATM. Increases in the level of active ATM results in increased phosphorylation of target proteins, facilitating recruitment of repair proteins to DSBs. Whether NBS1 forms a complex with gamma H2AX first and then get phosphorylated by ATM, or phospho NBS1 is recruited to the DSB by complex formation with gamma-H2AX is unclear.
Reaction: phospho-NBS1 (NBN) + gamma H2AX foci at the DNA double strand breaks → gamma H2Ax and phospho-NBS1 at the double strand break
Compartment: nucleoplasm
Where:
  phospho-NBS1 (NBN): with phosphorylated residue
  gamma H2AX foci at the DNA double strand breaks = complex of 3' ends of DNA double strand break, phosphorylated H2AX (ser139)
  gamma H2Ax and phospho-NBS1 at the double strand break = complex of phospho-NBS1 (NBN), gamma H2AX foci at the DNA double strand breaks
PMID: 15635255
Follows, from another pathway: Phosphorylation of H2AX at S139 by ATM at the site of DSB (in ATM mediated phosphorylation of repair proteins)

Step 5. Association of 53BP1 with gamma H2AX at double strand break
53BP1-deficient DT40 chicken cells exhibit elevated sensitivity to IR-induced damage with persistent gamma-H2AX foci, indicating a role for 53BP1 in checkpoint signaling and/or DNA repair pathways. Epistasis analysis reveals that 53BP1 plays a role in a pathway distinct from the Ku- and Artemis-dependent NHEJ pathways, but still requiring DNA ligase IV. The 53BP1-dependent repair pathway is important for survival of cells irradiated with IR during the G1 phase of the cell cycle. Although intra S and G2/M checkpoints were intact, the frequency of isochromatid-type chromosomal aberrations was elevated after irradiation in 53BP1-deficient cells.
Reaction: TP53BP1 (Unknown) + gamma H2AX foci at the DNA double strand breaks → 53BP1 and gamma H2AX complex at the site of double strand DNA break
Compartment: nucleoplasm
Where:
  53BP1 and gamma H2AX complex at the site of double strand DNA break = complex of TP53BP1 (Unknown), gamma H2AX foci at the DNA double strand breaks
PMID: 16866876
Follows, from another pathway: Phosphorylation of H2AX at S139 by ATM at the site of DSB (in ATM mediated phosphorylation of repair proteins)

Participating genes (5): MCPH1, MRE11, NBN, RAD50, Unknown